Organism: Salmonella paratyphi A (strain ATCC 9150 / SARB42)

Sub-pathway: glycerone phosphate from L-rhamnose
Step 1 of 3: L-rhamnose isomerase, gene rhaA (SPA3889), UniProt Q5PKG4, EC 5.3.1.14
  L-rhamnopyranose = L-rhamnulose [RHEA:23160]
  Cofactors: Mn(2+)
  Location: Cytoplasm
  Function: Catalyzes the interconversion of L-rhamnose and L-rhamnulose.
  Evidence for the pathway: by sequence model
Step 2 of 3: Rhamnulokinase, gene rhaB (SPA3890), UniProt Q5PKG3, EC 2.7.1.5
  L-rhamnulose + ATP = L-rhamnulose 1-phosphate + ADP + H(+) [RHEA:20117]
  Cofactors: Mg(2+)
  Evidence for the pathway: by sequence model
Step 3 of 3: Rhamnulose-1-phosphate aldolase, gene rhaD (SPA3888), UniProt Q5PKG5, EC 4.1.2.19
  L-rhamnulose 1-phosphate = (S)-lactaldehyde + dihydroxyacetone phosphate [RHEA:19689]
  Cofactors: Zn(2+)
  Location: Cytoplasm
  Evidence for the pathway: by sequence model

Pathway: L-rhamnose degradation (carbohydrate degradation) in Salmonella paratyphi A (strain ATCC 9150 / SARB42).
